Model demonstrates how sorbitol modulates malate accumulation in apples through the linker histone MdH1
Sorbitol signaling: Linker histone MdH1.1 modulates malic acid buildup in apple. Maneesh Lingwan, et al. Plant Cell. 2025 Jan;37(1). PMC11708836, F1

The model demonstrates how sorbitol modulates malate accumulation in apples through the linker histone MdH1.1. MdH1.1 functions as a transcription factor that responds to sorbitol and activates the expression of the transcription factor MdMYB73. Subsequently, MdMYB73 enhances the expression of MdH1.1, further strengthening the sorbitol signaling pathway. This positive feedback mechanism promotes the expression of Ma1 encoding the aluminum-activated malate transporter MdALMT9 (Ma1), facilitating the transport of malate into the vacuole across the tonoplast. This regulatory loop also connects Ma1-mediated malate transport with vacuole acidification via P-ATPase MdPH5 and the interaction between MdCIbHLH1 and MdMYB73, along with the transcriptional activation of MdMYB73. Reprinted from Hu et al. (2024), Figure 11
